Two Horizontally Transferred Xenobiotic Resistance Gene Clusters Associated with Detoxification of Benzoxazolinones by Fusarium Species
Two Horizontally Transferred Xenobiotic Resistance Gene Clusters Associated with Detoxification of Benzoxazolinones by Fusarium Species. Anthony E. Glenn, et al. PLoS One. 2016;11(1):e0147486. PMC4726666, F1

(A) The Fusarium verticillioides pathway for metabolic detoxification of BOA into N-(2-hydroxyphenyl)malonamic acid. The FDB1 locus facilitates hydrolysis of BOA to produce 2-aminophenol (2AP), while the FDB2 locus facilitates modification of 2AP by addition of a malonyl group to form HPMA. (B) 2-Oxindole, a γ-lactam compound structurally similar to BOA.
